enabled by ALK1 Scer
Organism: Saccharomyces cerevisiae S288C
Type: Gene Ontology causal activity model

Activities:
1. activity of ALK1 [mutant phenotype: PMID 33585466]
   is causally upstream of or within step 2 (mitotic morphogenesis checkpoint signaling) [mutant phenotype: PMID 33585466]
2. mitotic morphogenesis checkpoint signaling
   part of: G2/M transition of mitotic cell cycle [PMID 33585466]
3. activity of ALK2 [mutant phenotype: PMID 33585466]
   is causally upstream of or within step 4 (mitotic morphogenesis checkpoint signaling) [mutant phenotype: PMID 33585466]
4. mitotic morphogenesis checkpoint signaling
   part of: G2/M transition of mitotic cell cycle [PMID 33585466]

Gene products: ALK1, ALK2